A compound

[Properties]
* Formula: C30H35NO10
* Exact mass: 569.2261
* Mol weight: 569.60

[Reactions]
* Demethyldecarbamoylnovobiocin + S-Adenosyl-L-methionine <=> this compound + S-Adenosyl-L-homocysteine (R06771, EC 2.1.1.285)
* this compound + Carbamoyl phosphate <=> Novobiocin + Orthophosphate (R06772, EC 2.1.3.12)

[Pathways]
* Novobiocin biosynthesis (map00401)
* Metabolic pathways (map01100)
* Biosynthesis of secondary metabolites (map01110)

The compound described above: Decarbamoylnovobiocin
KEGG compound C12476

[Cross-references]
* PubChem: 582866
* ChEBI: 31467
* NIKKAJI: J2.783.701H
